Pathway figure: PBR-BuOH suppressed IgE/Ag-mediated allergic responses that are initiated by FcERI signaling pathway
Paper: Phellinus linteus Grown on Germinated Brown Rice Inhibits IgE-Mediated Allergic Activity through the Suppression of FcεRI-Dependent Signaling Pathway In Vitro and In Vivo. Ha-Kyoung Kwon, et al. Evid Based Complement Alternat Med. 2019;2019:1485015. PMC6907041, Figure 7
Possible Homo sapiens genes, matched automatically to the figure's text: FYN, SYK, GAB2

Caption: PBR-BuOH suppressed IgE/Ag-mediated allergic responses that are initiated by FcεRI signaling pathway. PBR-BuOH suppresses the level of FcεRI subunit mRNA expression and inhibits the activation of FcεRI-mediated signaling molecules, including Fyn and Syk. The level of p-IκBα and NFκB protein were inhibited by PBR-BuOH. PBR-BuOH also inhibited p-Gab, p-PI3K, and p-ERK which are other downstream signaling molecules. Red arrow indicates the inhibitory activity by PBR-BuOH through FcεRI-mediated and NFκB signaling pathway in IgE/Ag-mediated allergic responses.
